SS2 metabolic pathways differentially regulated in carbohydrate metabolism
The Redox-Sensing Regulator Rex Contributes to the Virulence and Oxidative Stress Response of Streptococcus suis Serotype 2. Haodan Zhu, et al. Front Cell Infect Microbiol. 2018;8:317. PMC6154617, F5

Schematic representation of SS2 metabolic pathways differentially regulated in carbohydrate metabolism. Differentially expressed proteins are involved in glycolysis, citrate cycle, and pentose phosphate pathway. Red color, up-regulated proteins; blue color, down-regulated proteins.

Automatic matches of the figure's words to Homo sapiens gene names (unchecked): VCAN, BGN, GPI, PGPEP1, PFKM, PGLS, PGD, GAPDH, GAPDHP44, ENO1, ENO2, ENO3, ENO4, PHKA2, PDP1, DLAT, DLD, PDHA1, PDHA2, PDHB, PDHX, LDHA, LDHB, LDHC, FXN, FAM3A, LDHD, H6PD
